Posttranslational modification of PD-1
Emerging therapeutic frontiers in cancer: insights into posttranslational modifications of PD-1/PD-L1 and regulatory pathways. Rong Wang, et al. Exp Hematol Oncol. 2024;13(NA). PMC11040904, F7

Posttranslational modification of PD-1. As a transmembrane protein, PD-1 undergoes intricate posttranslational modifications. The primary site of focus for PD-1 is within the Golgi apparatus. Fut8 plays a pivotal role in promoting the core structure of the PD-1 protein, thereby contributing to the stabilization of PD-1. Upon binding to PD-L1, the intracellular domain of PD-1 undergoes phosphorylation, recruiting SHP2-2 and subsequently initiating immunosuppressive signaling. Lck enhances the phosphorylation of PD-1, intensifying its downstream effects. IL-2 promotes the transcription of FBXO38, which, in turn, binds to the cytoplasmic region of PD-1, facilitating polyubiquitination and subsequent proteasome-mediated degradation. MARCH5, c-Cbl, and FBW7 are also implicated in promoting PD-1 ubiquitination. MDM2 facilitates the interaction between NGLY1 and PD-1, leading to the deglycosylation of PD-1. Furthermore, DHHC9 promoted the palmitoylation of PD-1 to enhance its interaction with Rab11. Inhibition of palmitoylation diminishes the transport of PD-1 to the recycling endosome, promoting its degradation in the lysosome. This process is also associated with a notable enhancement in the interaction between PD-1 and mTOR signal effector proteins (S6K and eIF4E). The black arrows indicate positive regulatory pathways, while the red arrows indicate negative regulatory pathways

Text mining of the figure suggests these Homo sapiens genes: MDM2, LCK, FUT8, USP5, CISH, FBXO38, EIF4E
